# SGMS2
Organism: Homo sapiens
Identifier: Q8NHU3
Protein name: Phosphatidylcholine:ceramide cholinephosphotransferase 2

Regulation collected from pathway and interaction resources:
1. AR (Androgen receptor) regulates transcription of SGMS2 [HTRIdb; PMID 20610535]
2. hsa-miR-133a-3p targets the mRNA of SGMS2 [miRTarBase; PMID 24715690]

Intercellular roles and location: intracellular, plasma membrane, receptor, transmembrane